foxl2b (ZFIN:ZDB-GENE-170803-1)
GO-CAM causal activity model. Organism: Danio rerio.

Annotated activities:
- foxl2b acts causally upstream of or within maintenance of animal organ identity [genetic interaction: PMID 28193729]